thiacloprid
Apis mellifera carnica, Comparative Toxicogenomics Database, MeSH C417209

Thiacloprid results in increased expression of mRNA:
- ILP1, MMP1 (PMID 32683019)

Thiacloprid affects the expression of mRNA:
- BUFFY (PMID 32683019)

Thiacloprid results in decreased expression of mRNA:
- SIMA (PMID 32683019)
